protein-Npi-phosphohistidine---galactitol phosphotransferase
EC 2.7.1.200
Class: Transferases > Transferring phosphorus-containing groups > Phosphotransferases with an alcohol group as acceptor
Systematic name: protein-Npi-phospho-L-histidine:galactitol Npi-phosphotransferase
Also called: gatABC (gene names); galactitol PTS permease; EIIGat; Enzyme IIGat

Reaction:
  [protein]-Npi-phospho-L-histidine + galactitol[side 1] = [protein]-L-histidine + galactitol 1-phosphate[side 2]

Reactions in KEGG:
  Galactitol + Protein N(pi)-phospho-L-histidine <=> Galactitol 1-phosphate + Protein histidine (R05570)

Substrates:
  [protein]-Npi-phospho-L-histidine; galactitol[side 1]

Products:
  [protein]-L-histidine; galactitol 1-phosphate[side 2]

Pathways:
  Galactose metabolism (map00052)
  Metabolic pathways (map01100)

Comment:
  This enzyme is a component (known as enzyme II) of a phosphoenolpyruvate (PEP)-dependent, sugar transporting phosphotransferase system (PTS). The system, which is found only in prokaryotes, simultaneously transports its substrate from the periplasm or extracellular space into the cytoplasm and phosphorylates it. The phosphate donor, which is shared among the different systems, is a phospho-carrier protein of low molecular mass that has been phosphorylated by EC 2.7.3.9 (phosphoenolpyruvate---protein phosphotransferase). Enzyme II, on the other hand, is specific for a particular substrate, although in some cases alternative substrates can be transported with lower efficiency. The reaction involves a successive transfer of the phosphate group to several amino acids within the enzyme before the final transfer to the substrate.

Orthologs:
  galactitol PTS system EIIA component (gatA, sgcA, K02773): E. coli gatA, sgcA
  galactitol PTS system EIIB component (gatB, sgcB, K02774): E. coli gatB, sgcB

History:
  EC 2.7.1.200 created 1972 as EC 2.7.1.69, part transferred 2016 to EC 2.7.1.200

References:
  Lengeler J. Nature and properties of hexitol transport systems in Escherichia coli. J Bacteriol 124:39-47 (1975) PMID:1100608
  Nobelmann B and Lengeler JW. Sequence of the gat operon for galactitol utilization from a wild-type strain EC3132 of Escherichia coli. Biochim Biophys Acta 1262:69-72 (1995) PMID:7772602
  Nobelmann B and Lengeler JW. Molecular analysis of the gat genes from Escherichia coli and of their roles in galactitol transport and metabolism. J Bacteriol 178:6790-5 (1996) PMID:8955298
